SAT4 (SGD:S000000601)
Organism: Saccharomyces cerevisiae S288C
Type: Gene Ontology causal activity model

Annotated activities:
- SAT4 acts in protein lipoylation [mutant phenotype: PMID 25117470]
- SAT4 acts in positive regulation of endocytosis [mutant phenotype: PMID 32191698]
- SAT4 acts in intracellular monoatomic cation homeostasis [mutant phenotype: PMID 10207057]
- SAT4 acts in regulation of iron-sulfur cluster assembly [mutant phenotype: PMID 25117470]
- SAT4 acts in intracellular protein localization [genetic interaction: PMID 21237705]
- SAT4 acts in G1/S transition of mitotic cell cycle [genetic interaction: PMID 12518319]
- SAT4 has protein kinase activity [high throughput direct assay: PMID 16319894]
Other statements:
- SAT4 (located in cytoplasm) [direct assay: PMID 25117470]
- SAT4 (located in mitochondrion) [direct assay: PMID 25117470]